adenosylcobalamin salvage from cobalamin

Organisms with evidence: Salmonella enterica subsp. enterica serovar Typhimurium str. LT2, Salmonella enterica subsp. enterica serovar Typhimurium, Methanosarcina mazei Go1
Source: MetaCyc

Identifier: PWY-6268
Synonyms: vitamin B12 biosynthesis
Pathway class: Cobinamide Salvage
Expected taxonomic range: Archaea; Bacteria

Steps:
1. 2 cob(I)alamin + an [oxidized flavoprotein] + 2 H+ => 2 cob(II)alamin + a [reduced flavoprotein] (RXN-19341; spontaneous)
2. cob(II)alamin + a [corrinoid adenosyltransferase] => cob(II)alamin-[corrinoid adenosyltranferase] (RXN-19340)
   enzyme: corrinoid adenosyltransferase CobA [Salmonella enterica], encoded by eutT (STM2467), pduO (STM2050), cobA (STM1718)
3. 2 cob(II)alamin-[corrinoid adenosyltranferase] + a [reduced flavoprotein] => 2 cob(I)alamin-[corrinoid adenosyltranferase] + an [oxidized flavoprotein] + 2 H+ (RXN-19334; spontaneous)
   enzyme: cob(II)alamin reductase [Salmonella enterica], encoded by pduS (STM2053)
4. cob(I)alamin-[corrinoid adenosyltranferase] + ATP + H+ => adenosylcob(III)alamin-[corrinoid adenosyltranferase] + triphosphate (EC 2.5.1.17; COBALADENOSYLTRANS-RXN)
   enzyme: cob(I)alamin adenosyltransferase [Methanosarcina mazei], encoded by cobA (Q8PSE1)
5. adenosylcob(III)alamin-[corrinoid adenosyltranferase] => adenosylcobalamin + a [corrinoid adenosyltransferase] (RXN-19366)
   enzyme: corrinoid adenosyltransferase CobA [Salmonella enterica], encoded by pduO (STM2050), cobA (STM1718)

Genes (4): eutT, pduO, cobA, pduS
